Curated chemical-gene interactions, Comparative Toxicogenomics Database
Organism: organism not stated

Interactions in context:
- CYP27B1 protein results in increased chemical synthesis of the compound (PMID 26704532)

Compound: 24,25-Dihydroxyvitamin D 3 (MeSH D015650)
